Reaction: 4-coumaroyl-CoA (MNXM1363815) + (4-coumaroyl)acetyl-CoA (MNXM1371625) + H2O (WATER) = bisdemethoxycurcumin (MNXM1371965) + CO2 (MNXM13) + 2 CoA (MNXM727276)
Mass and charge balanced.
Compounds:
- 4-coumaroyl-CoA (MNXM1363815; chebi:57355), C30H38N7O18P3S, charge -4, SMILES CC(C)(COP(=O)([O-])OP(=O)([O-])OC[C@H]1O[C@@H](N2C=NC3=C2N=CN=C3N)[C@H](O)[C@@H]1OP(=O)([O-])[O-])[C@@H](O)C(=O)NCCC(=O)NCCSC(=O)C=CC1=CC=C(O)C=C1
- (4-coumaroyl)acetyl-CoA (MNXM1371625; chebi:71211), C32H40N7O19P3S, charge -4, SMILES CC(C)(COP(=O)([O-])OP(=O)([O-])OC[C@H]1O[C@@H](N2C=NC3=C2N=CN=C3N)[C@H](O)[C@@H]1OP(=O)([O-])[O-])[C@@H](O)C(=O)NCCC(=O)NCCSC(=O)CC(=O)C=CC1=CC=C(O)C=C1
- H2O (WATER; mnx:WATER), H2O, charge 0, SMILES [H]O[H]
- bisdemethoxycurcumin (MNXM1371965; chebi:71045), C19H16O4, charge 0, SMILES O=C(/C=C/C1=CC=C(O)C=C1)CC(=O)/C=C/C1=CC=C(O)C=C1
- CO2 (MNXM13; chebi:16526), CO2, charge 0, SMILES O=C=O
- CoA (MNXM727276; chebi:57287), C21H32N7O16P3S, charge -4, SMILES CC(C)(COP(=O)([O-])OP(=O)([O-])OC[C@H]1O[C@@H](N2C=NC3=C2N=CN=C3N)[C@H](O)[C@@H]1OP(=O)([O-])[O-])[C@@H](O)C(=O)NCCC(=O)NCCS

The same reaction in each source database:
- Rhea: (4-coumaroyl)acetyl-CoA + 4-coumaroyl-CoA + H2O = bisdemethoxycurcumin + CO2 + 2 CoA

Names: demethoxycurcumin synthase
EC numbers: 2.3.1.219 (demethoxycurcumin synthase)
Source identifiers: Rhea 35119
MetaNetX MNXR167033
